MNXR121266: reaction in the MetaNetX namespace

Reaction: N(epsilon)-GMP-L-lysine residue (MNXM1101106) + a 5'-phospho-[DNA] (MNXM14929) + 2 H(+) (MNXM1) = a [DNA ligase]-L-lysine (MNXM162742) + guaosine-5'-diphospho-5'-[DNA] (MNXM163710)
Mass and charge balanced.
Compounds:
- N(epsilon)-GMP-L-lysine residue (MNXM1101106; chebi:138294), C16H23N7O8P*2, charge -1, SMILES [*]N[C@@H](CCCCNP(=O)([O-])OC[C@H]1O[C@@H](N2C=NC3=C2N=C(N)NC3=O)[C@H](O)[C@@H]1O)C([*])=O
- a 5'-phospho-[DNA] (MNXM14929; metacycM:5-Phospho-DNA), C5H7O9P2*2, charge -3, SMILES [*]OP(=O)([O-])O[C@H]1C[C@H]([*])O[C@@H]1COP(=O)([O-])[O-]
- H(+) (MNXM1; mnx:PROTON), H, charge 1, SMILES [H+]
- a [DNA ligase]-L-lysine (MNXM162742; metacycM:DNA-Ligase-L-lysine), C6H13N2O*2, charge 1, SMILES [*]N[C@@H](CCCC[NH3+])C([*])=O
- guaosine-5'-diphospho-5'-[DNA] (MNXM163710; metacycM:G-5-prime-PP-5-prime-DNA), C15H19N5O16P3*2, charge -3, SMILES [*]OP(=O)([O-])O[C@H]1C[C@H]([*])O[C@@H]1COP(=O)([O-])OP(=O)([O-])OC[C@H]1O[C@@H](N2C=NC3=C2N=C(N)NC3=O)[C@H](O)[C@@H]1O

The same reaction in each source database:
- MetaCyc RXN-17922: a [DNA ligase]-L-lysine-guanylate + a 5'-phospho-[DNA] + 2 H+ => guaosine-5'-diphospho-5'-[DNA] + a [DNA ligase]-L-lysine
